ITIH2: innate immunity interactions
Curated in InnateDB. Organism: Homo sapiens.

- Complex of 103 interactors (physical association). anti bait coimmunoprecipitation, peripheral blood, PMID 22278372